MIBiG BGC0002497: hexacosalactone A

Organism: Streptomyces sp. (NCBI taxon 1931)
Biosynthetic class: other
Locus: MT994316.1, positions 1-131383. Evidence linking the locus to the compound: Knock-out studies
Annotation: completeness unknown, quality questionable.

Compounds
hexacosalactone A: SMILES CO[C@@H]1C[C@H](O)[C@@H](C)[C@H](O)[C@@H](C)C[C@@H](C)C(=O)C[C@H](C(C)C)OC(=O)/C(C)=C/C=C/C(C)=C/C=C/C(C)=C\C[C@H](OC(=O)/C=C/C(=O)NC2=C(O)CCC2=O)[C@@H]1C; database ids npatlas:NPA033097

Genes, in cluster order
hcl1 (QQZ01610.1; 463 aa, + strand): PucR family transcriptional regulator
hcl2 (QQZ01611.1; 268 aa, + strand): methyltransferase
hcl3 (QQZ01612.1; 486 aa, - strand): PucR family transcriptional regulator
hcl4 (QQZ01613.1; 320 aa, + strand): agmatinase
hcl5 (QQZ01614.1; 513 aa, + strand): nitrate reductase
hcl6 (QQZ01615.1; 214 aa, + strand): cyclase family protein
hcl7 (QQZ01616.1; 135 aa, + strand): ketosteroid isomerase
hcl8 (QQZ01617.1; 482 aa, + strand): gamma-aminobutyraldehyde dehydrogenase. predicted role: biosynthetic, additional; domains Aldedh
hcl9 (QQZ01618.1; 168 aa, + strand): GNAT family N-acetyltransferase
hcl10 (QQZ01619.1; 260 aa, + strand): SGNH hydrolase
hcl11 (QQZ01620.1; 330 aa, + strand): PHB depolymerase family esterase. predicted role: biosynthetic, additional; domains Peptidase_S9
hclX (QQZ01621.1; 513 aa, - strand): long-chain fatty acid--CoA ligase. predicted role: biosynthetic, additional; domain order AMP-binding
hclY (QQZ01622.1; 513 aa, - strand): amide synthase. predicted role: biosynthetic, additional; domain order AMP-binding
hclZ (QQZ01623.1; 415 aa, + strand): 5-aminolevulinate synthase. predicted role: biosynthetic, additional; domain order Aminotran_1_2
hcl12 (QQZ01624.1; 323 aa, + strand): malonyl transferase. predicted role: biosynthetic, additional; domain order PKS_AT
hcl13 (QQZ01625.1; 355 aa, + strand): arylcarboxylate reductase. predicted role: biosynthetic, additional; domains AMP-binding
hclA (QQZ01626.1; 6067 aa, + strand): PKS. predicted role: biosynthetic; domain order PKS_KS(Hybrid-KS) - PKS_AT - ACP - PKS_KS(Modular-KS) - PKS_AT - PKS_KR - PKS_PP - PKS_KS(Modular-KS) - PKS_AT - PKS_DH - PKS_PP - PKS_KS(Modular-KS) - PKS_AT - PKS_DH - PKS_ER - PKS_KR - ACP - PKS_Docking_Cterm
hclB (QQZ01627.1; 6589 aa, + strand): PKS. predicted role: biosynthetic; domain order PKS_Docking_Nterm - PKS_KS(Modular-KS) - PKS_AT - PKS_KR - PKS_PP - PKS_KS(Modular-KS) - PKS_AT - PKS_KR - PKS_PP - PKS_KS(Modular-KS) - PKS_AT - PKS_DH - PKS_KR - PKS_PP - PKS_KS(Modular-KS) - PKS_AT - PKS_KR - PKS_PP - PKS_Docking_Cterm
hcl3_rename1 (QQZ01628.1; 3646 aa, + strand): PKS. predicted role: biosynthetic; domain order PKS_Docking_Nterm - PKS_KS(Modular-KS) - PKS_AT - PKS_DH - PKS_KR - PKS_PP - PKS_KS(Modular-KS) - PKS_AT - PKS_DH - PKS_KR - PKS_PP - PKS_Docking_Cterm
hclD (QQZ01629.1; 5794 aa, + strand): PKS. predicted role: biosynthetic; domain order PKS_Docking_Nterm - PKS_KS(Modular-KS) - PKS_AT - PKS_DH - PKS_KR - ACP - PKS_KS(Modular-KS) - PKS_AT - PKS_DH - PKS_KR - ACP - PKS_KS(Modular-KS) - PKS_AT - PKS_DH - PKS_KR - PKS_PP - Thioesterase
hcl14 (QQZ01630.1; 282 aa, + strand): methyltransferase. predicted role: biosynthetic, additional; domain order oMT
hcl15 (QQZ01631.1; 280 aa, + strand): aldo/keto reductase. predicted role: biosynthetic, additional
hcl16 (QQZ01632.1; 233 aa, + strand): alpha/beta hydrolase. predicted role: biosynthetic, additional; domains Abhydrolase_6
hcl17 (QQZ01633.1; 231 aa, - strand): hypothetical protein
hcl18 (QQZ01634.1; 557 aa, + strand): ABC transporter. predicted role: transport
hcl19 (QQZ01635.1; 2374 aa, + strand): PKS. predicted role: biosynthetic; domain order PKS_KS(Trans-AT-KS) - PKS_AT - PP-binding - PKS_KR
hcl20 (QQZ01636.1; 1531 aa, + strand): PKS. predicted role: biosynthetic; domain order PKS_KS(Enediyne-KS) - PKS_AT
hcl21 (QQZ01637.1; 116 aa, + strand): acyl carrier protein. predicted role: biosynthetic, additional; domain order PP-binding
hcl22 (QQZ01638.1; 310 aa, + strand): alpha/beta hydrolase. predicted role: biosynthetic, additional; domains Abhydrolase_6, PF00561
hcl23 (QQZ01639.1; 446 aa, + strand): glycosyltransferase. predicted role: biosynthetic, additional; domains MGT
hcl24 (QQZ01640.1; 373 aa, + strand): glycosyltransferase
hcl25 (QQZ01641.1; 338 aa, + strand): permease
hcl26 (QQZ01642.1; 257 aa, + strand): TIGR03943 family protein
hcl27 (QQZ01643.1; 264 aa, - strand): SDR family oxidoreductase. predicted role: biosynthetic, additional; domain order PKS_KR
hcl28 (QQZ01644.1; 834 aa, - strand): glycosyl hydrolase
hcl29 (QQZ01645.1; 378 aa, - strand): amidase domain-containing protein
hcl30 (QQZ01646.1; 407 aa, - strand): cytochrome P450. predicted role: biosynthetic, additional; domains p450
hcl31 (QQZ01647.1; 202 aa, + strand): etR/AcrR family transcriptional regulator. predicted role: regulatory
hcl32 (QQZ01648.1; 542 aa, + strand): PucR family transcriptional regulator
hcl33 (QQZ01649.1; 342 aa, + strand): glutathionyl-hydroquinone reductase. predicted role: biosynthetic, additional; domains GST_C
hcl34 (QQZ01650.1; 268 aa, + strand): HlyD family efflux transporter
hcl35 (QQZ01651.1; 714 aa, + strand): ABC transporter. predicted role: transport; domains Peptidase_C39
hcl36 (QQZ01652.1; 691 aa, + strand): ABC transporter. predicted role: transport
hcl37 (QQZ01653.1; 521 aa, - strand): MFS transporter. predicted role: transport

References: PMID 34170140